MNXR190766: cob(I)alamin degradation

Reaction: Cbl = Cobinamide + Unknown degradation product of cbl1 for adocbl-HBI synthesis
Not balanced or not checked.

The same reaction in each source database:
- BiGG CBLD: Cobinamide + Unknown degradation product of cbl1 for adocbl-HBI synthesis = Cob(I)alamin
- ModelSEED rxn10452 (cob(I)alamin degradation; CBLD): Cbl = Cobinamide + unknown degradation product of cbl1 for adocbl-HBI synthesis
